Disease: Epidermodysplasia verruciformis
KEGG disease H00842
Category: Skin disease

Epidermodysplasia verruciformis (EV) is a rare autosomal recessive genodermatosis, which is characterized by persistent human papillomavirus infection. The clinical features are lifelong eruption of pityriasis versicolor-like macules, flat wart-like papules and development of cutaneous carcinomas.

Genes:
  (EV1) TMC6 (transmembrane channel like 6)
  (EV2) TMC8 (transmembrane channel like 8)
  (EV3) CIB1 (calcium and integrin binding 1)
  (EV4) RHOH (ras homolog family member H)
  (EV5) IL7 (interleukin 7)

Classification:
  Human diseases in ICD-11 classification > 01 Certain infectious or parasitic diseases > Viral infections characterised by skin or mucous membrane lesions > Human papillomavirus infection of skin or mucous membrane > 1E83  Wart virus proliferation in immune-deficient states

Cross-references:
  ICD-11: 1E83
  MeSH: D004819
  OMIM: 226400 618231 618267 618307 618309

References:
  Gul U et al. Clinical aspects of epidermodysplasia verruciformis and review of the literature. Int J Dermatol 46:1069-72 (2007) doi:10.1111/j.1365-4632.2006.03014.x
  Gewirtzman A et al. Epidermodysplasia verruciformis and human papilloma virus. Curr Opin Infect Dis 21:141-6 (2008) doi:10.1097/QCO.0b013e3282f486c9
  de Jong SJ et al. The human CIB1-EVER1-EVER2 complex governs keratinocyte-intrinsic immunity to beta-papillomaviruses. J Exp Med 215:2289-2310 (2018) PMID:30068544 [CIB1 TMC6 TMC8]
  Crequer A et al. Human RHOH deficiency causes T cell defects and susceptibility to EV-HPV infections. J Clin Invest 122:3239-47 (2012) PMID:22850876 [RHOH]
  Horev L et al. Generalized verrucosis and HPV-3 susceptibility associated with CD4 T-cell lymphopenia caused by inherited human interleukin-7 deficiency. J Am Acad Dermatol 72:1082-4 (2015) PMID:25981006 [IL7]
